Reaction: Neurosporene + Decylplastoquinone <-> Lycopene + Decylplastoquinol (SABIO-RK)
MetaNetX Reaction: MNXR172199

Capsicum annuum: 9,9'-dicis-zeta-carotene desaturase (EC 1.3.5.6).
  - Decylplastoquinone + Neurosporene => Decylplastoquinol + Lycopene; rate law Michaelis-Menten; recombinant; pH 7.8, 28 °C; Vmax 1.506e-11 mol s^-1 g^-1, Km(Neurosporene) 9e-06 M, concentration(Decylplastoquinone) 1e-05 M, concentration(Neurosporene) 0 to 0.005 mg/ml
Also curated for: Capsicum annuum EC 1.3.5.6 9,9'-dicis-zeta-carotene desaturase (PMID 10491195).